Reaction: 2,3-dehydroacyl-CoA:sn-glycerol-3-phosphate O-acyltransferase
KEGG reaction R02617

[Equation]
2,3-Dehydroacyl-CoA + sn-Glycerol 3-phosphate <=> CoA + 1-Acyl-sn-glycerol 3-phosphate

[Compounds]
CoA (C00010, C21H36N7O16P3S)
sn-Glycerol 3-phosphate (C00093, C3H9O6P)
2,3-Dehydroacyl-CoA (C00605, C24H37N7O17P3SR)
1-Acyl-sn-glycerol 3-phosphate (C00681, C4H8O7PR)

[Substrate-product pairs]
CoA / 2,3-Dehydroacyl-CoA (RC00004)
sn-Glycerol 3-phosphate / 1-Acyl-sn-glycerol 3-phosphate (RC00041)

[Enzymes]
glycerol-3-phosphate 1-O-acyltransferase (EC 2.3.1.15)
